Organism: Shigella boydii serotype 4 (strain Sb227)

Sub-pathway: D-glyceraldehyde 3-phosphate and acetaldehyde from 2-deoxy-alpha-D-ribose 1-phosphate
Step 1 of 2: Phosphopentomutase, gene deoB (SBO_4445), UniProt Q31SV6, EC 5.4.2.7
  2-deoxy-alpha-D-ribose 1-phosphate = 2-deoxy-D-ribose 5-phosphate [RHEA:27658]
  alpha-D-ribose 1-phosphate = D-ribose 5-phosphate [RHEA:18793]
  Cofactors: Mn(2+)
  Location: Cytoplasm
  Evidence for the pathway: by sequence model
Step 2 of 2: Deoxyribose-phosphate aldolase, gene deoC (SBO_4443), UniProt Q31SV8, EC 4.1.2.4
  2-deoxy-D-ribose 5-phosphate = D-glyceraldehyde 3-phosphate + acetaldehyde [RHEA:12821]
  Location: Cytoplasm
  Function: Catalyzes a reversible aldol reaction between acetaldehyde and D-glyceraldehyde 3-phosphate to generate 2-deoxy-D-ribose 5-phosphate.
  Evidence for the pathway: by sequence model

Pathway: 2-deoxy-D-ribose 1-phosphate degradation (carbohydrate degradation) in Shigella boydii serotype 4 (strain Sb227).
